Signed pathway graph from BioCarta. Organism: Homo sapiens.

PTEN activates or gives rise to (+) PIP2; PTK2; Integrin-beta/SHC/SOS-1/GRB2
Integrin-beta/SHC/SOS-1/GRB2 activates or gives rise to (+) PTK2; ILK
PTK2 activates or gives rise to (+) BCAR1
BCAR1 promotes (+) cell migration (process)
GF/GF R activates or gives rise to (+) PI3K
PI3K activates or gives rise to (+) PIP3
FOXO3A activates or gives rise to (+) FOXO3A
FOXO3A activates transcription of (+) FASLG; CDKN1B
FOXO3A promotes (+) cell survival (process)
CDKN1B promotes (+) apoptosis (process)
FASLG promotes (+) apoptosis (process)
PIP3 activates or gives rise to (+) PIP2; PDK2; ILK
ILK activates or gives rise to (+) AKT1
PDK2 activates or gives rise to (+) AKT1
AKT1 activates or gives rise to (+) FOXO3A
PIP2 activates or gives rise to (+) PIP3

Genes (10): AKT1, BCAR1, CDKN1B, FASLG, FOXO3, GRB2, ILK, PDK2, PTEN, PTK2

Pathway: pten dependent cell cycle arrest and apoptosis